Candidate Homo sapiens genes, from OCR of the figure and alias matching: UOX, URAD, FUT3

Caption: (a) Rats are capable of synthesizing vitamin C from limited substrates, providing an inherent resistance to scurvy. The rat-specific enzyme, Gulo, catalyses the last enzymatic step of the vitamin C synthesis pathway: L-gulonolactone oxidase (EC 1.1.3.8). The human orthologue of Gulo is a non-functional pseudogene (GULOP). (b) Gout formation is associated with accumulation and crystallization of urate, the end product of purine catabolism in humans. Rats are resistant to gout, because urate can be further degraded into allantoin, which is more soluble than urate. (c) Most mammals can synthesize the monosaccharide, Neu5Gc, which is known as a nonhuman sialic acid that is incorporated into glycoproteins. (d) The human-specific enzyme FUT3 synthesizes the Lewisa antigen (Lea) which is involved in Lewis blood group determination and is the precursor for the pancreatic cancer biomarker, CA19-9. (e) Metabolic tasks simulating the production of primary and secondary bile acids were consistent with bile acid species reported in a previous study that compared rat and human liver samples (X's indicate absence of production). (f) Summary of rat-specific and shared primary bile acid synthesis routes from cholesterol. Cyp3a18 was hypothesized as the critical enzyme enabling rats to produce rat-specific primary bile acids, which had not been previously described. (g) In the process of ‘bile acid recycling', primary bile acids secreted by the liver into the gut are transformed by bacteria and subsequently reabsorbed by the liver. Synthesis of secondary bile acids were accounted for in iRno and iHsa by including extracellular reactions associated with gut bacteria. Interplay between rat liver and gut metabolism was necessary for iRno to simulate the synthesis and secretion of the rat-specific bile acid, murideoxycholic acid (MDCA). CA19-9, carbohydrate antigen 19-9; LacCer, lactosylceramide; ManNAc, N-acetylmannosamine; Neu5Ac, N-acetylneuraminic acid; Neu5Gc, N-glycolylneuraminic acid.
Paper: Reconciled rat and human metabolic networks for comparative toxicogenomics and biomarker predictions. Edik M. Blais, et al. Nat Commun. 2017;8:14250. PMC5309818, Figure 3
Pathway figure: Reconciled rat and human metabolic networks for comparative toxicogenomics and biomarker predictions
